Pathway figure: Prevalence of DNA repair pathways during the different stages of the cell cycle
Paper: Novel Therapeutic Approaches for the Treatment of Retinal Degenerative Diseases: Focus on CRISPR/Cas-Based Gene Editing. Carmen Gallego, et al. Front Neurosci. 2020;14:838. PMC7468381, F1
Automatic matches of the figure's words to Homo sapiens gene names (unchecked): CSE1L, CTNND1, BCAR1, TMX2-CTNND1, WARS1, GATA3

Caption: Prevalence of DNA repair pathways during the different stages of the cell cycle. A Cas-containing RGN is directed to a target site in the genome consisting of a PAM and a sequence complementary to the spacer portion of the guide RNA. Depending on the RGN type, the produced double-stranded DNA breaks (DSBs) present either blunt or staggered ends. Depending on the phase of the cell cycle (displayed as gray circular arrows), different DNA repair mechanisms, each of which with their own set of factors, will be activated for repairing the site-specific DSB. Non-homologous end joining (NHEJ, in red) is active during the whole cell cycle except in mitosis, and homology-directed repair (HDR, in green) is mainly active during the S/G2 phases. Microhomology-mediated end joining (MMEJ, in blue) is an alternative NHEJ pathway mainly active during the G1/early S phases. This pathway shares some features with canonical NHEJ and HDR but uses a different molecular machinery and short homology sequences to repair the DNA break. In post-mitotic cells, the mostly error-free, HDR pathway is not active. For this reason, there are several innovative CRISPR/Cas-based strategies (boxed acronyms) that rely instead on NHEJ or MMEJ to allow for precise gene knock-in in non-dividing cells.
